SBML model, repository wikipathways/sr24-curation: Pyrimidine metabolism

Annotated as: KEGG path:mtu00240

Pyrimidines are nucleic acids and the products of pyrimidine degradation are water-soluble. The pyrimidine ring is synthesized before it is conjugated to PRPP. The first reaction is the conjugation of carbamoyl phosphate and aspartate to make N-carbamoylaspartate. The carbamoyl phosphate synthetase used in pyrimidine biosynthesis is located in the cytoplasm. The enzyme that carries out the reaction is aspartate transcarbamoylase, an enzyme that is closely regulated. The second reaction is ring closure to form dihydroorotic acid by the enzyme dihydroorotase. This circular product contains a 6-membered ring with nitrogen and carbons located in the same positions as in the mature pyrimidine ring. The third reaction is the oxidation of the ring to form a carbon- carbon bond. The reducing equivalents are transferred to a flavin cofactor of the enzyme dihydroorotate dehydrogenase. The product is orotic acid. Fourth, the orotate ring is transferred to phosphoribosyl pyrophosphate (PRPP) to form a 5-ribose-phosphate, orotidylic acid. Finally orotidylate is decarboxylated to yield UMP, which of course contains one of the bases of RNA. Cellular kinases convert UMP to UTP. Transfer of an amido nitrogen from glutamine by CTP synthetase converts UTP to CTP; this reaction uses an ATP high-energy phosphate. Pyrimidine synthesis is controlled at the first committed step. ATP stimulates the aspartate transcarbamoylase reaction, while CTP inhibits it. CTP is a feedback inhibitor of the pathway, and ATP is a feed-forward activator. This regulation ensures that a balanced supply of purines and pyrimidines exists for RNA and synthesis. Eukaryotic organisms contain a multifunctional enzyme with carbamoylphosphate synthetase, aspartate transcarbamoylase, and dihydroorotase activities. Two mechanisms control this enzyme. First, control at the level of enzyme synthesis exists; the transcription of the gene for the enzyme is reduced if an excess of pyrimidines is present. Secondly, control exists at the level of feedback inhibition by pyrimidine nucleotides. This enzyme is also an example of the phenomenon of metabolic channeling: aspartate, ammonia, and carbon dioxide enter the enzyme and come out as orotic acid
Description text is based on [https://www.cliffsnotes.com/study-guides/biology/biochemistry-ii/purines-and-pyrimidines/pyrimidine-metabolism Cliff's Notes].
Pathway is based on [https://www.genome.jp/dbget-bin/www_bget?pathway+map00240 KEGG]
Proteins on this pathway have targeted assays available via the [https://assays.cancer.gov/available_assays?wp_id=WP4022 CPTAC Assay Portal]
[Complex:a563f] Empty element is invalid [Complex:a23b9] Empty element is invalid [Complex:b53a9] Empty element is invalid [Complex:cac3c] Empty element is invalid [BiopaxReference:d2f] Publication type is not supported.


Species
- NT5C: symbol species_0; initial 0; GeneID 30833
- UCK1: symbol species_1; initial 0; GeneID 83549
- NT5C: symbol species_2; initial 0; GeneID 30833
- POLR3A: symbol species_3; initial 0; GeneID 11128
- RRM1: symbol species_4; initial 0; GeneID 6240. Original kegg element: gene;60;mtu:Rv0233 mtu:Rv0570 mtu:Rv1981c mtu:Rv3048c mtu:Rv3051c
- CTPS1: symbol species_5; initial 0; GeneID 1503. Original kegg element: gene;25;mtu:Rv0321
- b488e: symbol species_6; initial 0
- CMP: symbol species_7; initial 0; HMDB HMDB0000095
- ENTPD1: symbol species_8; initial 0; GeneID 953
- L-Glutamine: symbol species_9; initial 0; HMDB HMDB0000641
- UPRT: symbol species_10; initial 0; GeneID 139596
- Diphosphate: symbol species_11; initial 0; CHEBI:45212
- NT5M: symbol species_12; initial 0; GeneID 56953
- RRM1: symbol species_13; initial 0; GeneID 6240. Original kegg element: gene;60;mtu:Rv0233 mtu:Rv0570 mtu:Rv1981c mtu:Rv3048c mtu:Rv3051c
- POLD2: symbol species_14; initial 0; GeneID 5425
- PNP: symbol species_15; initial 0
- ea8e6: symbol species_16; initial 0
- Deoxycytidine: symbol species_17; initial 0; KEGG C00881
- AK9: symbol species_18; initial 0. Check literature for directionality of enzyme
- ea45f: symbol species_19; initial 0
- ENPP3: symbol species_20; initial 0; GeneID 5169. Original kegg element: gene;26;mtu:Rv1699
- Uridine: symbol species_21; initial 0; HMDB HMDB0000296
- NME1-NME2: symbol species_22; initial 0; GeneID 654364
- Thymine: symbol species_23; initial 0; HMDB HMDB0000262
- dTMP: symbol species_24; initial 0; KEGG C00364. Deoxythymidine 5'-phosphate
- b88fa: symbol species_25; initial 0
- POLR2K: symbol species_26; initial 0; GeneID 5440
- UMPS: symbol species_27; initial 0; GeneID 7372. Check literature for directionality of enzyme
- NME6: symbol species_28; initial 0; GeneID 10201
- Thymidine: symbol species_29; initial 0; HMDB HMDB0000273
- NT5M: symbol species_30; initial 0; GeneID 56953
- PNPT1: symbol species_31; initial 0; GeneID 87178. Original kegg element: gene;41;mtu:Rv2783c
- Arginine and proline
 metabolism: symbol species_32; initial 0. http://www.kegg.jp/dbget-bin/www_bget?mtu00330
- CTP: symbol species_33; initial 0; KEGG C00063
- d92ad: symbol species_34; initial 0
- Dihydroorotate: symbol species_35; initial 0; HMDB HMDB0003349
- CANT1: symbol species_36; initial 0. Original kegg element: gene;111;mtu:Rv1021
- Orotate: symbol species_37; initial 0; KEGG C00295
- RRM2B: symbol species_38; initial 0; GeneID 50484. Original kegg element: gene;60;mtu:Rv0233 mtu:Rv0570 mtu:Rv1981c mtu:Rv3048c mtu:Rv3051c
- N-Carbamoylaspartate: symbol species_39; initial 0; HMDB HMDB0000828
- e8dac: symbol species_40; initial 0
- ENTPD3: symbol species_41; initial 0
- c90c9: symbol species_42; initial 0
- e458f: symbol species_43; initial 0
- c204c: symbol species_44; initial 0
- DHODH: symbol species_45; initial 0; GeneID 1723. Original kegg element: gene;17;mtu:Rv2139
- NT5M: symbol species_46; initial 0; GeneID 56953
- POLR2C: symbol species_47; initial 0; GeneID 5432
- b5fdf: symbol species_48; initial 0
- (R)-3-ureidoisobutyrate: symbol species_49; initial 0; KEGG C21029
- NME1: symbol species_50; initial 0; GeneID 4830
- d4326: symbol species_51; initial 0
- ENPP1: symbol species_52; initial 0; GeneID 5167. Original kegg element: gene;26;mtu:Rv1699
- POLR2G: symbol species_53; initial 0; GeneID 5436
- NT5E: symbol species_54; initial 0
- ENTPD1: symbol species_55; initial 0; GeneID 953
- POLR1B: symbol species_56; initial 0; GeneID 84172
- ENTPD3: symbol species_57; initial 0
- d9038: symbol species_58; initial 0
- NME: symbol species_59; initial 0; EC 2.7.4.6. Check literature for directionality of enzyme
- d573b: symbol species_60; initial 0
- POLR3F: symbol species_61; initial 0; GeneID 10621
- CMPK2: symbol species_62; initial 0; GeneID 129607. Original kegg element: gene;4;mtu:Rv2883c
- dac3b: symbol species_63; initial 0
- POLR2J2: symbol species_64; initial 0; GeneID 246721
- 3-Ureidopropionate: symbol species_65; initial 0; KEGG C02642
- ENTPD8: symbol species_66; initial 0
- CMPK2: symbol species_67; initial 0; GeneID 129607. Original kegg element: gene;4;mtu:Rv2883c
- beta-Alanine metabolism: symbol species_68; initial 0. http://www.kegg.jp/dbget-bin/www_bget?mtu00410
- ENTPD5: symbol species_69; initial 0. Original kegg element: gene;111;mtu:Rv1021
- CMPK1: symbol species_70; initial 0; GeneID 51727. Original kegg element: gene;4;mtu:Rv2883c
- POLR2B: symbol species_71; initial 0; GeneID 5431
- AK9: symbol species_72; initial 0. Check literature for directionality of enzyme
- ENTPD8: symbol species_73; initial 0
- POLD3: symbol species_74; initial 0; GeneID 10714
- POLD1: symbol species_75; initial 0; GeneID 5424
- Carbamoylphosphate: symbol species_76; initial 0; HMDB HMDB0001096
- POLR3B: symbol species_77; initial 0; GeneID 55703
- ENPP3: symbol species_78; initial 0; GeneID 5169. Original kegg element: gene;26;mtu:Rv1699
- cda9a: symbol species_79; initial 0
- POLR2D: symbol species_80; initial 0; GeneID 5433
- PRIM2: symbol species_81; initial 0; GeneID 5558
- TK1: symbol species_82; initial 0; GeneID 7083
- cf400: symbol species_83; initial 0
- CDA: symbol species_84; initial 0; GeneID 978. Original kegg element: gene;48;mtu:Rv3315c
- UCKL1: symbol species_85; initial 0; GeneID 54963
- POLE3: symbol species_86; initial 0; GeneID 54107
- dUTP: symbol species_87; initial 0; KEGG C00460
- dUDP: symbol species_88; initial 0; KEGG C01346
- a7ca2: symbol species_89; initial 0
- ecafa: symbol species_90; initial 0
- UDP: symbol species_91; initial 0; KEGG C00015
- POLE4: symbol species_92; initial 0; GeneID 56655
- NME4: symbol species_93; initial 0; GeneID 4833
- Orotidine 5'-phosphate: symbol species_94; initial 0; KEGG C01103
- POLD4: symbol species_95; initial 0; GeneID 57804
- NME7: symbol species_96; initial 0; GeneID 29922
- UPB1: symbol species_97; initial 0; GeneID 51733
- (R)-dihydrothymine: symbol species_98; initial 0; KEGG C21028
- AK9: symbol species_99; initial 0. Check literature for directionality of enzyme
- POLR2J1: symbol species_100; initial 0; GeneID 5439
- POLE2: symbol species_101; initial 0; GeneID 5427
- CMPK2: symbol species_102; initial 0; GeneID 129607. Original kegg element: gene;4;mtu:Rv2883c
- ENPP3: symbol species_103; initial 0; GeneID 5169. Original kegg element: gene;26;mtu:Rv1699
- ENTPD4: symbol species_104; initial 0. Original kegg element: gene;111;mtu:Rv1021
- TK1: symbol species_105; initial 0; GeneID 7083
- NT5M: symbol species_106; initial 0; GeneID 56953
- TYMP: symbol species_107; initial 0; GeneID 1890
- PRPP: symbol species_108; initial 0; KEGG C00119. 5-Phospho-alpha-D-ribose 1-diphosphate
- AK9: symbol species_109; initial 0
- cb1ff: symbol species_110; initial 0
- b1ac8: symbol species_111; initial 0
- NME2: symbol species_112; initial 0; GeneID 4831
- POLR1E: symbol species_113; initial 0; GeneID 64425
- Valine, leucine and isoleucine metabolism: symbol species_114; initial 0. http://www.kegg.jp/dbget-bin/www_bget?mtu00410
- ENTPD3: symbol species_115; initial 0; GeneID 956
- DPYS: symbol species_116; initial 0
- NT5E: symbol species_117; initial 0
- f4485: symbol species_118; initial 0
- 5,6-Dihydrouracil: symbol species_119; initial 0; KEGG C00429
- dCMP: symbol species_120; initial 0; KEGG C00239
- DNA: symbol species_121; initial 0; KEGG C00039
- dCDP: symbol species_122; initial 0; KEGG C00705
- CAD: symbol species_123; initial 0; GeneID 790. Original kegg element: gene;14;mtu:Rv1380
- (R)-3-aminoisobutyrate: symbol species_124; initial 0; KEGG C01205
- DPYD: symbol species_125; initial 0; GeneID 1806
- POLR1D: symbol species_126; initial 0; GeneID 51082
- NME3: symbol species_127; initial 0; GeneID 4832
- f1e77: symbol species_128; initial 0
- DTYMK: symbol species_129; initial 0; GeneID 1841. Original kegg element: gene;73;mtu:Rv3247c
- ENTPD1: symbol species_130; initial 0
- cf7d5: symbol species_131; initial 0
- ENTPD1: symbol species_132; initial 0; GeneID 953
- ZNRD1: symbol species_133; initial 0; GeneID 30834
- POLA2: symbol species_134; initial 0; GeneID 23649
- POLR3K: symbol species_135; initial 0; GeneID 51728
- ENTPD3: symbol species_136; initial 0; GeneID 956
- f8c85: symbol species_137; initial 0
- NME: symbol species_138; initial 0; EC 2.7.4.6
- NUDT2: symbol species_139; initial 0
- ENPP1: symbol species_140; initial 0; GeneID 5167. Original kegg element: gene;26;mtu:Rv1699
- POLR2E: symbol species_141; initial 0; GeneID 5434
- CMPK1: symbol species_142; initial 0; GeneID 51727. Original kegg element: gene;4;mtu:Rv2883c
- ENTPD3: symbol species_143; initial 0; GeneID 956
- TYMP: symbol species_144; initial 0; GeneID 1890
- c8995: symbol species_145; initial 0
- ENTPD1: symbol species_146; initial 0; GeneID 953
- ENTPD8: symbol species_147; initial 0
- f4a2e: symbol species_148; initial 0
- dUMP: symbol species_149; initial 0; KEGG C00365
- a366c: symbol species_150; initial 0
- ENTPD1: symbol species_151; initial 0
- f9d58: symbol species_152; initial 0
- NT5E: symbol species_153; initial 0
- DCK: symbol species_154; initial 0; GeneID 1633
- POLA1: symbol species_155; initial 0; GeneID 5422
- c6dee: symbol species_156; initial 0
- NT5C: symbol species_157; initial 0; GeneID 30833
- TWISTNB: symbol species_158; initial 0; GeneID 221830
- UCK1: symbol species_159; initial 0; GeneID 83549
- POLR3GL: symbol species_160; initial 0; GeneID 84265
- UCK2: symbol species_161; initial 0; GeneID 7371
- NT5C: symbol species_162; initial 0; GeneID 30833
- UppppU: symbol species_163; initial 0; KEGG C06198. P1,P4-Bis(5'-uridyl) tetraphosphate
- beta-Alanine: symbol species_164; initial 0; HMDB HMDB0000056
- Uracil: symbol species_165; initial 0; HMDB HMDB0000300
- fd48a: symbol species_166; initial 0
- POLR3D: symbol species_167; initial 0; GeneID 661
- NT5C: symbol species_168; initial 0; GeneID 30833
- TK2: symbol species_169; initial 0; GeneID 7084
- NME: symbol species_170; initial 0; EC 2.7.4.6
- TK2: symbol species_171; initial 0; GeneID 7084
- bc0f4: symbol species_172; initial 0
- UMP: symbol species_173; initial 0; HMDB HMDB0000288
- dTTP: symbol species_174; initial 0; KEGG C00459. Deoxythymidine 5'-triphosphate
- TYMS: symbol species_175; initial 0; GeneID 7298. Original kegg element: gene;6;mtu:Rv2754c
- NME1: symbol species_176; initial 0; GeneID 4830
- NT5M: symbol species_177; initial 0; GeneID 56953
- a1102: symbol species_178; initial 0
- af9d2: symbol species_179; initial 0
- POLR3H: symbol species_180; initial 0; GeneID 171568
- Pentose phosphate pathway: symbol species_181; initial 0. http://www.kegg.jp/dbget-bin/www_bget?mtu00030
- NT5E: symbol species_182; initial 0
- Cytidine: symbol species_183; initial 0; HMDB HMDB0000089
- POLR2L: symbol species_184; initial 0; GeneID 5441
- POLR2I: symbol species_185; initial 0; GeneID 5438
- UCK2: symbol species_186; initial 0; GeneID 7371
- RRM2: symbol species_187; initial 0; GeneID 6241. Original kegg element: gene;60;mtu:Rv0233 mtu:Rv0570 mtu:Rv1981c mtu:Rv3048c mtu:Rv3051c
- POLR3G: symbol species_188; initial 0; GeneID 10622
- CMPK1: symbol species_189; initial 0; GeneID 51727. Original kegg element: gene;4;mtu:Rv2883c
- dTDP: symbol species_190; initial 0; KEGG C00363. Deoxythymidine 5'-diphosphate
- Deoxyuridine: symbol species_191; initial 0; HMDB HMDB0000012
- UCKL1: symbol species_192; initial 0; GeneID 54963
- POLE1: symbol species_193; initial 0; GeneID 5426
- POLR3E: symbol species_194; initial 0; GeneID 55718
- NME: symbol species_195; initial 0; EC 2.7.4.6
- ENTPD8: symbol species_196; initial 0
- RRM2B: symbol species_197; initial 0; GeneID 50484. Original kegg element: gene;60;mtu:Rv0233 mtu:Rv0570 mtu:Rv1981c mtu:Rv3048c mtu:Rv3051c
- CTPS2: symbol species_198; initial 0; GeneID 56474. Original kegg element: gene;25;mtu:Rv0321
- POLR2H: symbol species_199; initial 0; GeneID 5437
- dCTP: symbol species_200; initial 0; KEGG C00458
- POLR3C: symbol species_201; initial 0; GeneID 10623
- CDP: symbol species_202; initial 0; KEGG C00112
- POLR1A: symbol species_203; initial 0; GeneID 25885
- Alanine, aspartate 
and glutamate metabolism: symbol species_204; initial 0. http://www.kegg.jp/dbget-bin/www_bget?mtu00250
- POLR1C: symbol species_205; initial 0; GeneID 9533
- NT5E: symbol species_206; initial 0
- UPP2: symbol species_207; initial 0; EC 151531. Check literature for directionality of enzyme
- RNA: symbol species_208; initial 0; KEGG C00046
- ENTPD8: symbol species_209; initial 0
- UPP1: symbol species_210; initial 0; GeneID 7378. Check literature for directionality of enzyme
- POLR2J3: symbol species_211; initial 0; GeneID 548644
- DCTPP1: symbol species_212; initial 0; GeneID 79077
- POLR2A: symbol species_213; initial 0; GeneID 5430
- UPP1: symbol species_214; initial 0; GeneID 7378. Check literature for directionality of enzyme
- DCTD: symbol species_215; initial 0; GeneID 1635
- PNPT1: symbol species_216; initial 0
- ENTPD6: symbol species_217; initial 0. Original kegg element: gene;111;mtu:Rv1021
- PRIM1: symbol species_218; initial 0; GeneID 5557
- UTP: symbol species_219; initial 0; KEGG C00075
- e31d0: symbol species_220; initial 0
- RRM2: symbol species_221; initial 0; GeneID 6241. Original kegg element: gene;60;mtu:Rv0233 mtu:Rv0570 mtu:Rv1981c mtu:Rv3048c mtu:Rv3051c
- UPP2: symbol species_222; initial 0; EC 151531. Check literature for directionality of enzyme
- DUT: symbol species_223; initial 0; GeneID 1854. Original kegg element: gene;70;mtu:Rv2697c
- ENPP1: symbol species_224; initial 0; GeneID 5167. Original kegg element: gene;26;mtu:Rv1699
- 2-deoxy-D-ribose-1P: symbol species_225; initial 0; PubChem 439287
- DPYS: symbol species_226; initial 0; GeneID 1807
- ENTPD3: symbol species_227; initial 0; GeneID 956

Reactions
1. bcfba (biochemical reaction): CMP => Cytidine
   catalyst: b488e
   rn:R00511
2. a5558 (biochemical reaction): Thymine => (R)-dihydrothymine
   catalyst: DPYD
   rn:R02806
3. f1f78 (biochemical reaction): Uracil => 5,6-Dihydrouracil
   catalyst: DPYD
4. e6e47 (biochemical reaction): Dihydroorotate => Orotate
   catalyst: DHODH
   rn:R01867
5. aaa95 (biochemical reaction): CMP => CDP
   catalyst: ea8e6
   rn:R00512
6. a7a43 (biochemical reaction): 5,6-Dihydrouracil => 3-Ureidopropionate
   catalyst: DPYS (species_226)
   rn:R02269
7. d3b72 (biochemical reaction): Arginine and proline
 metabolism => Carbamoylphosphate
   maplink;14;98 compound; 118
8. id109d5d67 (biochemical reaction): UTP => UDP
   catalyst: f9d58
9. c6946 (biochemical reaction): UTP => RNA
   catalyst: f4485
   rn:R00443
10. a9488 (biochemical reaction): beta-Alanine => beta-Alanine metabolism
   maplink;39;12 compound; 147
11. f42e6 (biochemical reaction): dCDP => dCMP
   catalyst: d573b
   rn:R01667
12. d9869 (biochemical reaction): Uracil => Deoxyuridine
   catalyst: a7ca2
   rn:R02484
13. id67a61917 (biochemical reaction): dTTP => dTDP
14. bef68 (biochemical reaction): UDP => UTP
   catalyst: f9d58
   rn:R00157
15. d58a5 (biochemical reaction): CDP => CTP
   catalyst: b88fa
   rn:R00570
16. f676d (biochemical reaction): dUMP => dUDP
   catalyst: DTYMK
   rn:R02098
17. a86aa (biochemical reaction): UMP => UDP
   catalyst: ea45f
   rn:R00158
18. b436e (biochemical reaction): dUTP => dUDP
   catalyst: a1102
   rn:R02330
19. eedc8 (biochemical reaction): dUTP => dUMP
   catalyst: DUT
   rn:R02100
20. c270d (biochemical reaction): (R)-dihydrothymine => Thymine
   catalyst: DPYD
   rn:R02806
21. f6bd4 (biochemical reaction): UTP => UDP
   catalyst: cb1ff
22. idad673158 (biochemical reaction): UMP => Uracil
   catalyst: UPRT
23. e3572 (biochemical reaction): UTP => CTP
   catalyst: d92ad
24. ee04b (biochemical reaction): Deoxycytidine => Deoxyuridine
   catalyst: CDA
   rn:R02485
25. f4b74 (biochemical reaction): dCMP => dUMP
   catalyst: DCTD
   rn:R01663
26. d99cd (biochemical reaction): dTTP => DNA
   catalyst: bc0f4
   rn:R00378
27. id3f2e3852 (biochemical reaction): dTTP => dTMP
   catalyst: e458f
28. a1f5b (biochemical reaction): CDP => CMP
   catalyst: d9038
29. fe592 (biochemical reaction): 5,6-Dihydrouracil => Uracil
   catalyst: DPYD
   rn:R00977
30. f645e (biochemical reaction): (R)-3-ureidoisobutyrate => (R)-3-aminoisobutyrate
   catalyst: UPB1
31. d8c5a (biochemical reaction): PRPP => Pentose phosphate pathway
   maplink;18;10 compound; 120
32. a65d0 (biochemical reaction): L-Glutamine => Alanine, aspartate 
and glutamate metabolism
   maplink;8;11 compound; 7
33. ac54b (biochemical reaction): Deoxyuridine => Uracil
   catalyst: a7ca2
   rn:R02484
34. b9a95 (biochemical reaction): Deoxycytidine => Deoxyuridine
   rn:R02485
35. cca33 (biochemical reaction): dCTP => dCMP
   catalyst: DCTPP1
   rn:R01668
36. f9892 (biochemical reaction): CDP => dCDP
   catalyst: c6dee
37. f2c47 (biochemical reaction): (R)-3-ureidoisobutyrate => (R)-dihydrothymine
   catalyst: DPYS (species_116)
38. b4cfb (biochemical reaction): UDP => dUDP
   catalyst: b5fdf
39. ff3e2 (biochemical reaction): UMP => Uridine
   catalyst: e31d0
   rn:R00963
40. b481a (biochemical reaction): dCMP => Deoxycytidine
   catalyst: NT5C (species_168)
   rn:R01664
41. e1898 (biochemical reaction): dTTP => dTDP
   catalyst: ENTPD1 (species_8)
   rn:R02095
42. d4716 (biochemical reaction): CTP => RNA
   catalyst: f4485
   rn:R00442
43. idbe7fee1 (biochemical reaction): UDP => RNA
   catalysts: PNPT1 (species_216)
44. id93aa65f9 (biochemical reaction): CTP => CDP
   catalyst: b88fa
45. cb187 (biochemical reaction): dUMP => dTMP
   catalyst: TYMS
   rn:R06613
46. id7c1c29fd (biochemical reaction): UTP => UppppU
   catalyst: NUDT2
47. idfbe5de85 (biochemical reaction): RNA => UDP
48. fdda2 (biochemical reaction): UDP => UMP
   catalyst: ea45f
   rn:R00158
49. idf63600c8 (biochemical reaction): CDP => RNA
   catalyst: PNPT1 (species_31)
50. c6461 (biochemical reaction): Uridine => Uracil
   rn:R01876
51. idb4e86ee (biochemical reaction): dCDP => dCMP
   catalyst: DCTPP1
52. e5c64 (biochemical reaction): 3-Ureidopropionate => beta-Alanine
   catalyst: UPB1
   rn:R00905
53. c4370 (biochemical reaction): Uridine => UMP
   catalyst: cf400
54. fdb49 (biochemical reaction): L-Glutamine => Carbamoylphosphate
   catalyst: CAD
   rn:R00575
55. d809c (biochemical reaction): Uridine => Uracil
   catalyst: fd48a
   rn:R01080
56. faa03 (biochemical reaction): Orotidine 5'-phosphate + Diphosphate => Orotate + PRPP
   catalyst: UMPS
57. cc884 (biochemical reaction): dCDP => dCTP
   catalyst: f1e77
   rn:R02326
58. idc6385ce2 (biochemical reaction): dCTP => dCDP
   catalyst: f1e77
59. af67f (biochemical reaction): Deoxyuridine => Uracil
   catalyst: PNP
   rn:R02484
60. id91c6d1aa (biochemical reaction): CTP => CMP
   catalyst: c90c9
61. id37d6fd2a (biochemical reaction): dUDP => dUTP
   catalyst: a1102
62. efb33 (biochemical reaction): Dihydroorotate => N-Carbamoylaspartate
   catalyst: CAD
   rn:R01993
63. f1fb2 (biochemical reaction): dTDP => dTTP
   catalysts: a1102
   rn:R02093
64. f976e (biochemical reaction): dCTP => DNA
   catalyst: bc0f4
   rn:R00377
65. cbbde (biochemical reaction): UTP => UMP
   catalyst: f4a2e
   rn:R00159
66. idf123377b (biochemical reaction): dTDP => dTMP
   catalyst: DTYMK
67. aeeca (biochemical reaction): Uracil => Uridine
   catalyst: fd48a
68. e6adc (biochemical reaction): RNA => CDP
   catalyst: PNPT1 (species_31)
   rn:R00440
69. ed3a2 (biochemical reaction): Deoxycytidine => dCMP
   catalyst: DCK
   rn:R01666
70. e0681 (biochemical reaction): UMP => UDP
   rn:R00158
71. ce038 (biochemical reaction): dUMP => Deoxyuridine
   catalyst: e8dac
   rn:R01664
72. c2979 (biochemical reaction): Orotidine 5'-phosphate => UMP
   catalyst: UMPS
   rn:R00965
73. bae0c (biochemical reaction): dUMP => dUDP
   catalyst: DTYMK
   rn:R02098
74. d9728 (biochemical reaction): Carbamoylphosphate => N-Carbamoylaspartate
   catalyst: CAD
   rn:R01397
75. cb9f4 (biochemical reaction): UDP => UMP
   catalyst: d4326
   rn:R00155
76. id66e2360e (biochemical reaction): CTP => CDP
   catalyst: a366c
77. cc08c (biochemical reaction): dTDP => dTMP
   catalyst: dac3b
   rn:R02095
78. f2f29 (biochemical reaction): Thymidine => Thymine + 2-deoxy-D-ribose-1P
   catalyst: TYMP (species_107)
   rn:R02806
79. c1d5b (biochemical reaction): Thymidine => dTMP
   catalyst: f8c85
   rn:R01567
80. e0598 (biochemical reaction): dTMP => Thymidine
   catalyst: c204c
   rn:R01569
81. f9d6f (biochemical reaction): Cytidine => Uridine
   catalyst: CDA
   rn:R01878
82. ac0f1 (biochemical reaction): Orotate + PRPP => Orotidine 5'-phosphate + Diphosphate
   catalyst: UMPS
83. fac88 (biochemical reaction): (R)-3-aminoisobutyrate => Valine, leucine and isoleucine metabolism
84. f1828 (biochemical reaction): (R)-dihydrothymine => (R)-3-ureidoisobutyrate
   catalyst: DPYS (species_116)
85. acae6 (biochemical reaction): dTMP => dTDP
   catalyst: DTYMK
   rn:R02094
86. b1f11 (biochemical reaction): dCMP => dCDP
   catalyst: d573b
   rn:R01665
87. df782 (biochemical reaction): CDP => CMP
   catalyst: ea8e6
   rn:R00514
88. id5f7c2158 (biochemical reaction): Uracil => UMP
   catalyst: UPRT
89. f7270 (biochemical reaction): Cytidine => CMP
   catalyst: af9d2
90. fc84c (biochemical reaction): Alanine, aspartate 
and glutamate metabolism => L-Glutamine
   maplink;8;11 compound; 7
91. ed291 (biochemical reaction): Deoxyuridine => dUMP
   catalyst: cda9a
   rn:R02099